MNXR204134: reaction in the MetaNetX namespace

Reaction: acyl-dihydroxyacetone phosphate [side 1] = acyl-dihydroxyacetone phosphate [side 2]
Mass and charge balanced. Transport between compartments.

The same reaction in each source database:
- VMH ADHAPtx: acyl-dihydroxyacetone phosphate [cytosol] => acyl-dihydroxyacetone phosphate [peroxisome]
